Synthesis and degradation of ketone bodies in Escherichia coli
Subsystem of Kim2021 - Development of a Genome-Scale Metabolic Model and Phenome Analysis of the Probiotic Escherichia coli Strain Nissle 1917 (BioModels BIOMD0000001062), a genome-scale metabolic model of Escherichia coli. It holds 2 reactions and 4 genes.
The model assigns no subsystems; reactions are grouped by the KEGG pathway of their KEGG reaction, so a group may be only a fragment of its pathway.

1. Acetyl-CoA C-acetyltransferase (ACACT1r), EC 2.3.1.9
   2 Acetyl-CoA <-> Acetoacetyl-CoA + CoA  (cytosol)
   Genes: atoB [ECOLIN_RS12985] or fadI [ECOLIN_RS13555] or fadA [ECOLIN_RS22165]

2. 3-HYDROXYBUTYRATE-DEHYDROGENASE-RXN (BDH), EC 1.1.1.30
   (R)-3-Hydroxybutanoate + NAD+ <-> Acetoacetate + H+ + NADH  (cytosol)
   Genes: ECOLIN_RS13925